Transcription factor: Asxl1 (ASXL transcriptional regulator 1)
Species: Mus musculus
Database: TRRUST v2
Content: regulatory links found by sentence-based text mining and checked by hand

Targets, direction not stated (1):
- Fabp4 (fatty acid binding protein 4, adipocyte): PMID 21047783
